Curated chemical-gene interactions, Comparative Toxicogenomics Database
Organism: Homo sapiens

The compound results in increased phosphorylation of protein:
- PRKAA1, PRKAA2 (PMID 23691032)

The compound results in decreased phosphorylation of protein:
- PPARA (PMID 23691032)

Interactions in context:
- the compound binds to and results in increased activity of ADIPOR1 protein (PMID 23691032)

Compound: gramine (MeSH C007884)
